Organism: Homo sapiens

Subunits
Apolipoprotein E3 (UniProt Q13791)
Major prion protein (PRNP, UniProt P04156). The function of PrP is still under debate. May play a role in neuronal development and synaptic plasticity. May be required for neuronal myelin sheath maintenance. May play a role in iron uptake and iron homeostasis. Isoform 2 may act as a growth suppressor by arresting the cell cycle at the G0/G1 phase. Soluble oligomers are toxic to cultured neuroblastoma cells and induce apoptosis (in vitro)

Enzyme or complex: PRNP-ApolopoproteinE3 complex